A compound

## Properties
- Formula: C6FeN6
- Exact mass: 211.9534
- Mol weight: 211.95

The compound described above: Ferrocyanide
KEGG compound C01913
Also called: Hexacyanoferrate(II)

## Cross-references
- CAS: 13408-63-4
- PubChem: 5021
- ChEBI: 5032
